Peroxisomal fatty acid beta-oxidation in Kluyveromyces lactis (strain ATCC 8585 / CBS 2359 / DSM 70799 / NBRC 1267 / NRRL Y-1140 / WM37) (Yeast) (Candida sphaerica)

Class: Lipid metabolism

Member: Acyl-coenzyme A oxidase, gene POX1 (KLLA0F09933g), UniProt Q6CKK7, EC 1.3.3.6
  a 2,3-saturated acyl-CoA + O2 = a (2E)-enoyl-CoA + H2O2 [RHEA:38959]
  Cofactors: FAD
  Location: Peroxisome
